EC 4.3, Carbon-nitrogen lyases (SABIO-RK enzyme)
Class: Lyases > Carbon-nitrogen lyases

Reactions measured:
- Formaldehyde + 5,6,7,8-Tetrahydromethanopterin <-> Hydrogen + 5,10-Methylenetetrahydromethanopterin